Caption: SHP2 inhibition improves the tumor growth suppression of celastrol in CRC. (A) Background activation of the RTKs-SHP2-AKT/ERK pathway in normal and CRC cells. (B) CRC under high-dose celastrol treatment. Activation of AKT/ERK was strongly suppressed. (C) CRC under low-dose celastrol treatment. Feedback reactivation of AKT/ERK through the RTKs-SHP2-ARK/ERK axis showed a dominant effect. (D) CRC under combined treatment of low-dose celastrol and SHP099. SHP099 and low-dose celastrol cooperatively reduced p-AKR/p-ERK and resulted in a synergic anti-CRC effect. Red: activated; black: suppressed.
Paper: SHP2 inhibition improves celastrol-induced growth suppression of colorectal cancer. Linxi Zhang, et al. Front Pharmacol. 2022;13:929087. PMC9477229, F7
Pathway figure: SHP2 inhibition improves celastrol-induced growth suppression of colorectal cancer
